WDTC1 (WD and tetratricopeptide repeats 1)
Signalling relations curated in SPIKE. Organism: Homo sapiens.

Interacts with: VCL (IP) [PMID 16189514]; MED23 (Y2H) [PMID 12421765, 17145710]